Abhd5 (MGI:MGI:1914719)
Organism: Mus musculus
Type: Gene Ontology causal activity model

Annotated activities:
- Abhd5 has lipase activator activity; input Pnpla2 [PMID 17074755]
- Abhd5 acts causally upstream of or within lipid metabolic process [PMID 15136565]
- Abhd5 has protein binding; input Plin1 [PMID 34023333]